Pathway figure: Salicylic acid (SA) and jasmonic acid (JA) signaling pathways in cherry tomatoes following A
Paper: Role of oligandrin in enhancing post-harvest disease resistance in cherry tomato through salicylic acid and jasmonic acid signaling pathways. Jia-hao Sun, et al. Appl Environ Microbiol. 2025 Jul;91(7). PMC12285221, F5
Candidate Homo sapiens genes, from OCR of the figure and alias matching: NPR1

Caption: Schematic representation of the salicylic acid (SA) and jasmonic acid (JA) signaling pathways in cherry tomatoes following A. nees infection and oligandrin treatment. The figure illustrates the modulation of the SA signaling pathway upon oligandrin treatment, as well as the activation of the JA signaling pathway in cherry tomatoes infected with A. nees after treatment with oligandrin
